References for The Xanthan Gum Polysaccharide Biosynthesis/Export, GumE (GumE) Family (TC 9.B.30)

Bianco, M.I., M. Jacobs, S.R. Salinas, A.G. Salvay, M.V. Ielmini, and L. Ielpi. (2014). Biophysical characterization of the outer membrane polysaccharide export protein and the polysaccharide co-polymerase protein from Xanthomonas campestris. Protein Expr Purif 101: 42-53.